SCO2753 regulon
Streptomyces griseus subsp. griseus NBRC 13350, RegPrecise 3

Biological process: Sugar utilization
Effector: New effector
Regulator family: LacI
Regulator locus tag: SGR_4812
Regulog: SCO2753 - Streptomycetaceae
Regulator type: Transcription factor
Regulation mode: repressor
Size: 5 genes in 3 operons
Method: comparative genomics reconstruction; positions are relative to the first gene's start codon

Regulated operons:
Operon pel
  Site: TGTAGAAAGCGCTTGCTGTC at -216 (score 6.2)
  pel (SGR_217): putative secreted pectate lyase
Operon SCO2752-SCO2751-SCO2750
  Site: GATAGAAAGCGCTTGCTACG at -39 (score 6.5)
  SCO2752 (SGR_4813): Predicted glucose-fructose oxidoreductase
  SCO2751 (SGR_4814): Conserved hypothetical protein, potentially related to sugar utilization
  SCO2750 (SGR_4815): Predicted sugar phosphate isomerases/epimerase
Operon SCO2753
  Site: CGTAGCAAGCGCTTTCTATC at -90 (score 6.5)
  SCO2753 (SGR_4812): Sugar utilization transctriptional regulator, LacI family
